Organism: Homo sapiens
Assembly: Heterooctamer

Components:
- HAUS5 (HAUS augmin-like complex subunit 5, UniProt O94927), 1 copy
- HAUS3 (HAUS augmin-like complex subunit 3, UniProt Q68CZ6), 1 copy
- HAUS6 (HAUS augmin-like complex subunit 6, UniProt Q7Z4H7), 1 copy
- HAUS1 (HAUS augmin-like complex subunit 1, UniProt Q96CS2), 1 copy
- HAUS7 (HAUS augmin-like complex subunit 7, UniProt Q99871), 1 copy
- HAUS8 (HAUS augmin-like complex subunit 8, UniProt Q9BT25), 1 copy
- HAUS4 (HAUS augmin-like complex subunit 4, UniProt Q9H6D7), 1 copy
- HAUS2 (HAUS augmin-like complex subunit 2, UniProt Q9NVX0), 1 copy

Reactome: R-HSA-8855211
PDB structures: 7SQK
EMDB maps: EMD-25387
Evidence: physical interaction evidence used in manual assertion (ECO:0000353); intact:EBI-2637112
References: PMID 30044976, PMID 19427217, PMID 36114186

Complex: HAUS complex
Complex Portal accession: CPX-1847
Also called: Augmin complex

Regulates mitotic spindle assembly and centrosome integrity and is required for completion of cytokinesis. The complex interacts with the gamma-tubulin ring complex and this interaction is required for spindle assembly. May regulate microtubule nucleation events to control neuronal development.

Properties: The complex adopts a flexible elongated Y-shape composed of inter-connecting, helical bundles. A V-shaped head is formed by HAUS2/6/7/8 and coordinates microtubule binding whilst a tail is created by HAUS1/3/4/5.

Gene Ontology: HAUS complex (GO:0070652); centrosome cycle (GO:0007098); spindle assembly (GO:0051225); regulation of microtubule nucleation (GO:0010968)